Text mining of the figure suggests these Homo sapiens genes: TLR4, CARD11, BCL10, MALT1, UPF1, N4BP1, ARID5A, DCP2, EDC4

Caption: Posttranscriptional mechanisms by RNA-binding proteins (RBPs) regulating mRNA stability. (a) TTP, AUF1, and KSRP are representative RBPs that promote mRNA decay by binding to an AU-rich element (ARE) present in 3′UTR. HuR is an RBP that inhibits mRNA decay by competing for ARE sites. (b) TTP promotes mRNA decay through the recruitment of the deadenylation complex, CCR4-NOT, and Dcp1 and Dcp2 decapping enzymes. This can be suppressed by MK2-mediated phosphorylation of TTP, which is induced downstream of p38 mitogen-activated protein kinase (MAPK) in response to TLR4 activation. The phosphorylated form of TTP is sequestered by the 14-3-3 protein, which results in enhanced stability of target mRNAs. (c) Regnase-1 and Roquin are representative RBPs that recognize stem-loop structures present in 3′UTR. There are two distinct mRNA decay mechanisms: (1) Endonucleolytic cleavage by endonucleases and (2) mRNA decay induced by recruitment of the deadenylation complex and decapping enzymes. (1) Regnase-1 is an endonuclease that recognizes the stem-loop structure, and cooperatively promotes cleavage of target mRNA with UPF1. However, this process can be blocked by Arid5a. In addition, Regnase-1-mediated mRNA decay is also regulated when this protein undergoes IKK-mediated phosphorylation and subsequent proteasomal degradation. (d) Malt1 is a key component of the T cell receptor (TCR)-signaling pathway that contributes to posttranscriptional mechanisms. After the engagement of TCR, Malt1 is activated as a component of the Card11-Bcl10-Malt1 (CBM) complex downstream of PKCθ. Malt1 also acts on a set of substrates for its paracaspase, including Regnase-1, N4BP1, and Roquin. Malt1-mediated cleavage deactivates these proteins.
Paper: RNA Recognition and Immunity—Innate Immune Sensing and Its Posttranscriptional Regulation Mechanisms. Takuya Uehata, et al. Cells. 2020 Jul;9(7):1701. PMC7407594, Figure 4
Pathway figure: Posttranscriptional mechanisms by RNA-binding proteins (RBPs) regulating mRNA stability
